Transcription of genes encoding acute phase proteins, Increased
Key event 1438, AOP-Wiki

Level of organisation: Organ
Organ: lung
Component: process acute-phase response (GO:0006953), object Acute phase proteins (N/A), action increased
Upstream events: Substance interaction with the lung resident cell membrane components; Increased, secretion of proinflammatory mediators
Downstream events: Systemic acute phase response
Taxa (evidence): mouse (high), human (high)
Life stages: All life stages (high)
Sex: Male (high), Female (high)

Part of:
- Substance interaction with lung resident cell membrane components leading to atherosclerosis via acute phase response (AOP 237, as key event)

How it works:
Acute phase proteins (APPs) are proteins that have an increase in plasma concentration of at least 25% during an acute phase response (Gabay & Kushner, 1999; Mantovani & Garlanda, 2023). In humans, the major APPs are C-reactive protein and serum amyloid A, while in mice the major APPs are serum amyloid A, haptoglobin and serum amyloid P (Cray, Zaias, & Altman, 2009; Gabay & Kushner, 1999). All animals--from fish to mammals--have APP, but the type of major APP differs by species (Cray, 2012).
It is widely accepted that APPs are mainly produced in the liver, while several other tissues have been shown to express APPs. In humans, APP genes have been shown to be expressed in the adrenal gland, adipose tissue, appendix, gall bladder, heart, kidney, liver, lung, placenta, prostate, salivary gland, skin, small intestine, stomach, thymus, thyroid, trachea and uterus (de Dios et al., 2018; NCBI, 2023; Schrödl et al., 2016; Urieli-Shoval, Cohen, Eisenberg, & Matzner, 1998; Venteclef, Jakobsson, Steffensen, & Treuter, 2011). In mice, APPs have been shown to be expressed in the adrenal gland, bladder, central nervous system, colon, duodenum, genital fat pad, heart, kidney, large intestine, limbs, liver, lung, mammary gland, ovary, placenta, small intestine, spleen, subcutaneous fat pad, testis and thymus (Kalmovarin et al., 1991; NCBI, 2023; Saber et al., 2013).
Table 1 presents a list of acute phase response genes in humans and mice according the National Center for Biotechnology Information (NCBI): Table 1.
It is important to note that humans and mice express four SAA isoforms (Saa1, Saa2, Saa3 and Saa4), while Saa3 is a pseudogene in humans (Shridas & Tannock, 2019). CRP is expressed in humans and mice, although only moderately expressed in mice (Pepys & Hirschfield, 2003).
In mice, Saa1, Saa2 and Saa3 are all expressed in lung tissue (Saber et al., 2014). Furthermore, the Saa3 isoform is the most differentially expressed APP gene in lung tissue and it is not highly expressed in the liver, while Saa1 gene is the most differentially Saa isoform expressed in liver tissue after exposure to particles (Halappanavar et al., 2011; Poulsen et al., 2017; Saber et al., 2014).

How it is measured or detected:
No suitable test method was identified in TSAR - Tracking System for Alternative methods towards Regulatory acceptance at https://tsar.jrc.ec.europa.eu/type-regulationstandard/oecd (assessed on May 21, 2026). However, a number of other methods are described in the scientific literature:
Gene expression of acute phase proteins (APPs) can be measured from tissue samples using quantitative Polymerase Chain Reaction (PCR). This technique allows the amplification of selected fragments of DNA or cDNA by using primers (i.e. known end-portions of the selected DNA). By repeated cycles of transcription, DNA is amplified. The use of fluorescent probes to quantify the expression the targeted DNA, as the binding of the probe to this DNA emits a fluorescent signal. Sequences of RNA can be quantify using PCR, by first synthetizing DNA from a RNA sample, resulting in cDNA. This technique is called reverse transcriptase PCR (Nelson, Nelson, Lehninger, & Cox, 2017).
Other techniques for evaluating the expression of several APPs at the same time are microarray analysis, total RNA sequencing or single cell sequencing (Halappanavar et al., 2011; Nelson et al., 2017; Voss et al., 2025).
To evaluate this key event in mice, gene expression of Saa3 can be quantified in lung tissue and Saa1 gene expression in liver tissue after exposure to a stressor (Halappanavar et al., 2011; Poulsen et al., 2017; Saber et al., 2014).
In humans, it is not common to measure gene expression as a tissue sample is required, however gene expression of crp, saa1, saa2 and saa4 can be measured from samples taken during surgery (Calero et al., 2014).

Taxonomic applicability:
- Taxonomic applicability: Acute phase response is part of the immune response and is observed in vertebrate species (Cray et al., 2009).
- Life stage applicability: This key event is applicable to all life stages (Gabay & Kushner, 1999; Hansen et al., 2024; O'Donnell et al., 2009).
- Sex applicability: This key event is applicable to male and female sexes (Emerging Risk Factors et al., 2010).

References:
Calero, C., Arellano, E., Lopez-Villalobos, J. L., Sanchez-Lopez, V., Moreno-Mata, N., & Lopez-Campos, J. L. (2014). Differential expression of C-reactive protein and serum amyloid A in different cell types in the lung tissue of chronic obstructive pulmonary disease patients. BMC Pulm Med, 14, 95. doi:10.1186/1471-2466-14-95
Cray, C. (2012). Acute phase proteins in animals. Prog Mol Biol Transl Sci, 105, 113-150. doi:10.1016/B978-0-12-394596-9.00005-6
Cray, C., Zaias, J., & Altman, N. H. (2009). Acute phase response in animals: a review. Comp Med, 59(6), 517-526. Retrieved from https://www.ncbi.nlm.nih.gov/pubmed/20034426
de Dios, O., Gavela-Perez, T., Aguado-Roncero, P., Perez-Tejerizo, G., Ricote, M., Gonzalez, N., . . . Soriano-Guillen, L. (2018). C-reactive protein expression in adipose tissue of children with acute appendicitis. Pediatr Res, 84(4), 564-567. doi:10.1038/s41390-018-0091-z
Emerging Risk Factors, C., Kaptoge, S., Di Angelantonio, E., Lowe, G., Pepys, M. B., Thompson, S. G., . . . Danesh, J. (2010). C-reactive protein concentration and risk of coronary heart disease, stroke, and mortality: an individual participant meta-analysis. Lancet, 375(9709), 132-140. doi:10.1016/S0140-6736(09)61717-7
Gabay, C., & Kushner, I. (1999). Acute-phase proteins and other systemic responses to inflammation. N Engl J Med, 340(6), 448-454. doi:10.1056/NEJM199902113400607
Halappanavar, S., Jackson, P., Williams, A., Jensen, K. A., Hougaard, K. S., Vogel, U., . . . Wallin, H. (2011). Pulmonary response to surface-coated nanotitanium dioxide particles includes induction of acute phase response genes, inflammatory cascades, and changes in microRNAs: a toxicogenomic study. Environ Mol Mutagen, 52(6), 425-439. doi:10.1002/em.20639
Hansen, S. S. K., Krautz, R., Rago, D., Havelund, J., Stigliani, A., Faergeman, N. J., . . . Sandelin, A. (2024). Pulmonary maternal immune activation does not cross the placenta but leads to fetal metabolic adaptation. Nat Commun, 15(1), 4711. doi:10.1038/s41467-024-48492-x
Kalmovarin, N., Friedrichs, W. E., O'Brien, H. V., Linehan, L. A., Bowman, B. H., & Yang, F. (1991). Extrahepatic expression of plasma protein genes during inflammation. Inflammation, 15(5), 369-379. doi:10.1007/BF00917353
Mantovani, A., & Garlanda, C. (2023). Humoral Innate Immunity and Acute-Phase Proteins. N Engl J Med, 388(5), 439-452. doi:10.1056/NEJMra2206346
NCBI. (2023). Retrieved from https://www.ncbi.nlm.nih.gov/gene
Nelson, D. L., Nelson, D. L., Lehninger, A. L., & Cox, M. M. (2017). Lehninger Principles of biochemistry (Seventh edition ed.). Macmillan Higher Education: Basingstoke.
O'Donnell, A., Fowkes, F. J., Allen, S. J., Imrie, H., Alpers, M. P., Weatherall, D. J., & Day, K. P. (2009). The acute phase response in children with mild and severe malaria in Papua New Guinea. Trans R Soc Trop Med Hyg, 103(7), 679-686. doi:10.1016/j.trstmh.2009.03.023
Pepys, M. B., & Hirschfield, G. M. (2003). C-reactive protein: a critical update. J Clin Invest, 111(12), 1805-1812. doi:10.1172/JCI18921
Poulsen, S. S., Knudsen, K. B., Jackson, P., Weydahl, I. E., Saber, A. T., Wallin, H., & Vogel, U. (2017). Multi-walled carbon nanotube-physicochemical properties predict the systemic acute phase response following pulmonary exposure in mice. PLoS One, 12(4), e0174167. doi:10.1371/journal.pone.0174167
Saber, A. T., Jacobsen, N. R., Jackson, P., Poulsen, S. S., Kyjovska, Z. O., Halappanavar, S., . . . Vogel, U. (2014). Particle-induced pulmonary acute phase response may be the causal link between particle inhalation and cardiovascular disease. Wiley Interdiscip Rev Nanomed Nanobiotechnol, 6(6), 517-531. doi:10.1002/wnan.1279
Saber, A. T., Lamson, J. S., Jacobsen, N. R., Ravn-Haren, G., Hougaard, K. S., Nyendi, A. N., . . . Vogel, U. (2013). Particle-induced pulmonary acute phase response correlates with neutrophil influx linking inhaled particles and cardiovascular risk. PLoS One, 8(7), e69020. doi:10.1371/journal.pone.0069020
Schrödl, W., Büchler, R., Wendler, S., Reinhold, P., Muckova, P., Reindl, J., & Rhode, H. (2016). Acute phase proteins as promising biomarkers: Perspectives and limitations for human and veterinary medicine. 10(11), 1077-1092. doi:https://doi.org/10.1002/prca.201600028
Shridas, P., & Tannock, L. R. (2019). Role of serum amyloid A in atherosclerosis. Curr Opin Lipidol, 30(4), 320-325. doi:10.1097/MOL.0000000000000616
Urieli-Shoval, S., Cohen, P., Eisenberg, S., & Matzner, Y. (1998). Widespread expression of serum amyloid A in histologically normal human tissues. Predominant localization to the epithelium. J Histochem Cytochem, 46(12), 1377-1384. doi:10.1177/002215549804601206
Venteclef, N., Jakobsson, T., Steffensen, K. R., & Treuter, E. (2011). Metabolic nuclear receptor signaling and the inflammatory acute phase response. Trends Endocrinol Metab, 22(8), 333-343. doi:10.1016/j.tem.2011.04.004
Voss, C., Han, L., Ansari, M., Strunz, M., Haefner, V., Angelidis, I., . . . Stoeger, T. (2025). Toward a ToxAtlas of Carbon-Based Nanomaterials: Single-Cell RNA Sequencing Reveals Initiating Cell Circuits in Pulmonary Inflammation. ACS Nano, 19(45), 39139-39156. doi:10.1021/acsnano.5c12054